Organism: Homo sapiens
Source: miRTarBase
Content: experimentally tested microRNA to target interactions; genes are those of the organism named

Repressed targets with strong evidence (1):
- SOX9 (SRY-box transcription factor 9): Luciferase reporter assay, Western blotting, Immunoprecipitaion (IP), Immunofluorescence, qRT-PCR; PMID 32488851

Tested and not found to be a functional target (1):
- ADAM12 (ADAM metallopeptidase domain 12): Luciferase reporter assay, qRT-PCR, Western blot; PMID 25886595

Weak evidence from CLASH, PMID 23622248 (1):
CAMKV

Weak evidence from HITS-CLIP, PMID 19536157 (17):
EPGN, LY6K, HNRNPU, PYROXD1, TMEM184C, STARD8, GABRA2, CDK13, ZFP36L1, KCTD6, YTHDC1, COPS8, TFAP2B, FXN, MAML1, ENPP5, YWHAH

Weak evidence from HITS-CLIP, PMID 23313552 (7):
- ARL2BP (ARF like GTPase 2 binding protein)
- ARL6IP1 (ARL6 interacting reticulophagy regulator 1)
- FZD6 (frizzled class receptor 6)
- ITGA5 (integrin subunit alpha 5)
- KMT2A (lysine methyltransferase 2A)
- PNPLA3 (patatin like domain 3, 1-acylglycerol-3-phosphate O-acyltransferase)
- PPP1R2 (protein phosphatase 1 regulatory inhibitor subunit 2)

Weak evidence from HITS-CLIP, PMID 23824327 (55):
ATP8B3 BAMBI BTD C6 CACNA1E CAMK4 CFAP91 COLEC12 COX17 DGKH DNAJC30 DSTYK DYRK1A ELAPOR2 EMC3 ENTPD5 ETV6 FMC1-LUC7L2 FOXP1 GALNT10 GATAD2B GPRC5A HBEGF HS3ST1 HSPA6
HYCC2 HYPK KCNN3 KRTAP5-9 LSM14A LUC7L2 MMAB NR2F6 NUCB1 OLFML2A PCSK2 PDE11A RAB3IP RASGRP3 RBMS2 RNF217 RPH3AL RSL1D1 SH3PXD2A SH3TC2 SLC1A2 SOS2 SULT1C4 SYT2 TIAL1
TMEM242 VWC2L WNT4 ZNF134 ZNF587B

Weak evidence from HITS-CLIP, PMID 27418678 (5):
PLAAT3, SLC25A37, SLITRK4, TNFSF13B, ZNF268

Weak evidence from PAR-CLIP, PMID 20371350 (20):
- NBPF11 (NBPF member 11)
- NUFIP2 (nuclear FMR1 interacting protein 2)
- UQCC6 (ubiquinol-cytochrome c reductase complex assembly factor 6)
- TUBB2A (tubulin beta 2A class IIa)
- GLO1 (glyoxalase I)
- NBPF1 (NBPF member 1)
- ZFHX3 (zinc finger homeobox 3)
- VCF1 (VCP nuclear cofactor family member 1)
- KRAS (KRas proto-oncogene, GTPase)
- NBPF10 (NBPF member 10)
- NBPF12 (NBPF member 12)
- VAV3 (vav guanine nucleotide exchange factor 3)
- NBPF3 (NBPF member 3)
- ENTPD4 (ectonucleoside triphosphate diphosphohydrolase 4)
- NBPF14 (NBPF member 14)
- NBPF15 (NBPF member 15)
- LMNB1 (lamin B1)
- SCP2 (sterol carrier protein 2)
- NCMAP (non-compact myelin associated protein)
- SMCR8 (SMCR8-C9orf72 complex subunit)

Weak evidence from PAR-CLIP, PMID 21572407 (9):
- ADORA2B (adenosine A2b receptor)
- CAMSAP1 (calmodulin regulated spectrin associated protein 1)
- CRK (CRK proto-oncogene, adaptor protein)
- FAM107B (family with sequence similarity 107 member B)
- IER3IP1 (immediate early response 3 interacting protein 1)
- JCAD (junctional cadherin 5 associated)
- MORC3 (MORC family CW-type zinc finger 3)
- NPTN (neuroplastin)
- VPS37A (VPS37A subunit of ESCRT-I)

Weak evidence from PAR-CLIP, PMID 22012620 (6):
- AKAP17A (A-kinase anchoring protein 17A)
- ATP6V0E2 (ATPase H+ transporting V0 subunit e2)
- CCDC25 (coiled-coil domain containing 25)
- GOLIM4 (golgi integral membrane protein 4)
- HSD17B12 (hydroxysteroid 17-beta dehydrogenase 12)
- TPR (translocated promoter region, nuclear basket protein)

Weak evidence from PAR-CLIP, PMID 22100165 (1):
FBXO40

Weak evidence from PAR-CLIP, PMID 23446348 (5):
NUP42, RTP4, STMN1, MTHFD2, SRSF2

Weak evidence from PAR-CLIP, PMID 23592263 (23):
EOGT, ALDH9A1, CCDC86, EIF1, GNAL, RIMOC1, NIN, ARPP19, EPB41L4B, SLC16A1, TACR3, SUMO1, SELENOT, STAU1, MDM4, YWHAG, UBXN2B, RAB31, CDKN1B, AGTRAP, HLA-B, KPNA2, SUPT16H

Weak evidence from PAR-CLIP, PMID 24398324 (1):
MYC

Weak evidence from PAR-CLIP, PMID 26701625 (7):
NIBAN2, PPARD, NEMP2, YWHAZ, GLG1, ESYT1, HMGA2

Weak evidence from PAR-CLIP, PMID 27292025 (2):
BCL2L11 GSTO1

microRNA: hsa-miR-30d-3p
